Lipopolysaccharide biosynthesis: steps and enzymes across species

Class: Lipopolysaccharide biosynthesis. Curated in 1 organisms.

Members:
- Choline-phosphate cytidylyltransferase (EC 2.7.7.15), 1 protein: phosphocholine + CTP + H(+) = CDP-choline + diphosphate
